MNXR167156: fatty acyl-CoA reductase

Reaction: a long-chain primary fatty alcohol + 2 NADP(+) + CoA = a fatty acyl-CoA + 2 NADPH
Not balanced or not checked.
EC numbers: 1.2.1.n2 (fatty acyl-CoA reductase)

The same reaction in each source database:
- Rhea 36303: a fatty acyl-CoA + 2 NADPH + 2 H(+) = a long-chain primary fatty alcohol + 2 NADP(+) + CoA
